ortho-Aminobenzoates
Rattus norvegicus, Comparative Toxicogenomics Database, MeSH D062367

Interactions in context:
- ortho-Aminobenzoates analog binds to and results in increased activity of HCAR2 protein (PMID 19309152)
- [ortho-Aminobenzoates analog binds to and results in increased activity of HCAR2 protein] which results in decreased abundance of Fatty Acids, Nonesterified (PMID 19309152)
